Fbn1, Tnfsf13b mouse PMID:17581616
Organism: Mus musculus
Type: Gene Ontology causal activity model
Gene products: Fbn1, Tnfsf13b

Activities:
1. activity of Fbn1 [PMID 17581616]
   is causally upstream of or within gene expression [PMID 17581616]

2. activity of Tnfsf13b [PMID 17581616]
   is causally upstream of or within skin development [PMID 17581616]

3. activity of Fbn1 [PMID 17581616]
   is causally upstream of or within immunoglobulin production [PMID 17581616]

4. activity of Tnfsf13b [PMID 17581616]
   is causally upstream of or within immunoglobulin production [PMID 17581616]

5. activity of Fbn1 [PMID 17581616]
   is causally upstream of or within cytokine production [PMID 17581616]

6. activity of Tnfsf13b [PMID 17581616]
   is causally upstream of or within cytokine production [PMID 17581616]

7. activity of Tnfsf13b [PMID 17581616]
   is causally upstream of or within B cell differentiation [PMID 17581616]

8. activity of Tnfsf13b [PMID 17581616]
   is causally upstream of or within transitional one stage B cell differentiation [PMID 17581616]
Other statements:
- Tnfsf13b
- cytokine production
- molecular_function